Gsta3 (MGI:MGI:95856)
Organism: Mus musculus
Type: Gene Ontology causal activity model

Annotated activities:
- Gsta3 has glutathione transferase activity; occurs in liver [PMID 19850059]
- Gsta3 acts causally upstream of or within aflatoxin catabolic process (occurs in liver) [PMID 19850059]